nusB to folD operon
Bacillus subtilis 168, SubtiWiki

Genes in order:
1. nusB (BSU_24320): antitermination factor
2. folD (BSU_24310): methylenetetrahydrofolate dehydrogenase (NADP)

Repressed by: purR
Negative regulation: stringent response
